# Dusigitumab (USAN/INN)
KEGG drug D10352

Properties
* Formula: C6372H9824N1700O2016S54
* Exact mass: 144142.3386
* Mol weight: 144231.98
* Type: Peptide Monoclonal antibody
* Sequence: (Heavy chain) QVQLVQSGAE VKKPGASVKV SCKASGYTFT SYDINWVRQA TGQGLEWMGW MNPNSGNTGY AQKFQGRVTM TRNTSISTAY MELSSLRSED TAVYYCARDP YYYYYGMDVW GQGTTVTVSS ASTKGPSVFP LAPCSRSTSE STAALGCLVK DYFPEPVTVS WNSGALTSGV HTFPAVLQSS GLYSLSSVVT VPSSNFGTQT YTCNVDHKPS NTKVDKTVER KCCVECPPCP APPVAGPSVF LFPPKPKDTL MISRTPEVTC VVVDVSHEDP EVQFNWYVDG VEVHNAKTKP REEQFNSTFR VVSVLTVVHQ DWLNGKEYKC KVSNKGLPAP IEKTISKTKG QPREPQVYTL PPSREEMTKN QVSLTCLVKG FYPSDIAVEW ESNGQPENNY KTTPPMLDSD GSFFLYSKLT VDKSRWQQGN VFSCSVMHEA LHNHYTQKSL SLSPGK (Light chain) QSVLTQPPSV SAAPGQKVTI SCSGSSSNIE NNHVSWYQQL PGTAPKLLIY DNNKRPSGIP DRFSGSKSGT SATLGITGLQ TGDEADYYCE TWDTSLSAGR VFGGGTKLTV LGQPKAAPSV TLFPPSSEEL QANKATLVCL ISDFYPGAVT VAWKADSSPV KAGVETTTPS KQSNNKYAAS SYLSLTPEQW KSHRSYSCQV THEGSTVEKT VAPTECS (Disulfide bridge: H22-H96, H134-L216, H147-H203, H222-H'222, H223-H'223, H226-H'226, H229-H'229, H260-H320, H366-H424, H'22-H'96, H'134-L'216, H'147-H'203, H'260-H'320, H'366-H'424, L22-L89, L139-L198, L'22-L'89, L'139-L'198)

Efficacy
* Antineoplastic, Anti-insulin-like growth factor 2 antibody

Targets
* IGF2

Classification
* Target-based classification of drugs > Signaling molecules and receptors > Cytokines > Growth factors (RTK-binding) > IGF2

Cross-references
* CAS: 1204390-13-5
* PubChem: 172232445
